An enzyme

[Reaction]
- 2 glutathione + cystine = glutathione disulfide + 2 cysteine

[Reactions in KEGG]
- Cystine + 2 Glutathione <=> Glutathione disulfide + 2 Cysteine (R01109)
- L-Cystine + 2 Glutathione <=> Glutathione disulfide + 2 L-Cysteine (R01113)

[Substrates]
- glutathione; cystine

[Products]
- glutathione disulfide; cysteine

[Pathways]
- Cysteine and methionine metabolism (map00270)
- Glutathione metabolism (map00480)
- Metabolic pathways (map01100)

This enzyme is glutathione---cystine transhydrogenase.
EC 1.8.4.4
Class: Oxidoreductases > Acting on a sulfur group of donors > With a disulfide as acceptor
Systematic name: glutathione:cystine oxidoreductase
Also called: GSH-cystine transhydrogenase; NADPH-dependent GSH-cystine transhydrogenase

[History]
- EC 1.8.4.4 created 1972

[References]
- Nagai S and Black S. A thiol-disulfide transhydrogenase from yeast. J Biol Chem 243:1942-7 (1968) PMID:5646485
